Target: LY6G6F
Organism: Homo sapiens
Identifier: Q5SQ64
Protein name: Lymphocyte antigen 6 complex locus protein G6f

Regulation collected from pathway and interaction resources:
CSF1R (Macrophage colony-stimulating factor 1 receptor) acts on LY6G6F [Cellinker; PMID 32589946]
DDR1 (Epithelial discoidin domain-containing receptor 1) acts on LY6G6F [Cellinker; PMID 32589946]
LAYN (Layilin) acts on LY6G6F [Cellinker; PMID 32589946]
LILRA6 (Leukocyte immunoglobulin-like receptor subfamily A member 6) acts on LY6G6F [Cellinker; PMID 32589946]
LILRB3 (Leukocyte immunoglobulin-like receptor subfamily B member 3) acts on LY6G6F [Cellinker; PMID 32589946]
ROBO3 (Roundabout homolog 3) acts on LY6G6F [Cellinker; PMID 32589946]

Intercellular roles and location: adhesion, cell adhesion, cell surface, intracellular, plasma membrane, plasma membrane transmembrane, receptor regulator, transmembrane